A lipid-related gene of Caenorhabditis elegans (LIPID MAPS Proteome Database).

EC Number: 1.3.1.93
Catalytic Activity: A very-long-chain acyl-CoA + NADP(+) = a very- long-chain trans-2,3-dehydroacyl-CoA + NADPH.
Function: Reduces trans-2,3-acyl-CoA to acyl-CoA of long and very long chain fatty acids. {ECO:0000250}.
Pathway: Lipid metabolism; fatty acid biosynthesis.
Similarity: Belongs to the steroid 5-alpha reductase family. {ECO:0000305}.
Similarity: Contains 1 ubiquitin-like domain. {ECO:0000255 PROSITE-ProRule:PRU00214}.
Subcellular Location: Membrane {ECO:0000305}; Multi-pass membrane protein {ECO:0000305}.
KEGG pathways: Biosynthesis of unsaturated fatty acids; Fatty acid elongation; Fatty acid metabolism
Reactome pathways: Synthesis of very long-chain fatty acyl-CoAs
GO function: oxidoreductase activity, acting on the CH-CH group of donors (IEA)
GO process: fatty acid biosynthetic process (IEA)
GO component: cytoplasm (IEA); integral component of membrane (IEA)
Domains: 3-oxo-5-alpha-steroid 4-dehydrogenase, C-terminal; Ubiquitin-like; Ubiquitin-related domain

This is art-1, Protein ART-1 (Caenorhabditis elegans).